Organism: Homo sapiens

Complexes listed under this subunit:
- Securin-separase complex: [this subunit], ESPL1 [CORUM, Compleat, PDB, hu.MAP, hu.MAP2, hu.MAP3; PMID 15880121; PDB:7nj1]

Subunit: PTTG1